IFNA10: pathway-derived functional interactions
Reactome functional interaction network. Organism: Homo sapiens.

IFNA10 acts on [activation, catalysis, inhibition, same complex, shared input] IFNAR2, JAK1, STAT2.
IFNA10 acts on [catalysis, inhibition, same complex, shared input] IFNAR1, TYK2.
IFNA10 acts on and is acted on by [catalysis, shared input] IFNA1, IFNA14, IFNA16, IFNA17, IFNA2, IFNA21, IFNA4, IFNA5, IFNA6, IFNA7, IFNA8, IFNB1.
IFNA10 acts on and is inhibited (-) by [catalysis, inhibition, same complex, shared input] STAT1.
IFNA10 is acted on by [catalysis] PTPN1.
IFNA10 is functionally linked, without direction, to [catalysis, inhibition] PTPN11, PTPN6.
IFNA10 is functionally linked, without direction, to [same complex, same reaction, shared input] SOCS1, SOCS3.
IFNA10 is functionally linked, without direction, to [same reaction] FOS, JUN, NFATC1, NFATC2, NFATC3.
IFNA10 is inhibited by (-) [inhibition] RPS27A, UBA52, UBB, UBC.